Organism: Rickettsia prowazekii (strain Madrid E)

Sub-pathway: acetyl-CoA from acetate
Step 1 of 2: Acetate kinase, gene ackA (RP110), UniProt Q9ZE38, EC 2.7.2.1
  acetate + ATP = acetyl phosphate + ADP [RHEA:11352]
  Cofactors: Mg(2+), Mn(2+)
  Location: Cytoplasm
  Function: Catalyzes the formation of acetyl phosphate from acetate and ATP. Can also catalyze the reverse reaction.
  Evidence for the pathway: by sequence model
Step 2 of 2: Phosphate acetyltransferase, gene pta (RP109), UniProt Q9ZE39, EC 2.3.1.8
  acetyl-CoA + phosphate = acetyl phosphate + CoA [RHEA:19521]
  Location: Cytoplasm

Pathway: acetyl-CoA biosynthesis (metabolic intermediate biosynthesis) in Rickettsia prowazekii (strain Madrid E).
